Pathway: lipoprotein biosynthesis (signal peptide cleavage)
Organism: Bartonella bacilliformis (strain ATCC 35685 / KC583 / Herrer 020/F12,63)

Class: Protein modification

Member: Lipoprotein signal peptidase, gene lspA (BARBAKC583_1375), UniProt A1UUG9, EC 3.4.23.36
  Release of signal peptides from bacterial membrane prolipoproteins. Hydrolyzes -Xaa-Yaa-Zaa-|-(S,diacylglyceryl)Cys-, in which Xaa is hydrophobic (preferably Leu), and Yaa (Ala or Ser) and Zaa (Gly or Ala) have small, neutral side chains.
  Location: Cell inner membrane; Multi-pass membrane protein
  Function: This protein specifically catalyzes the removal of signal peptides from prolipoproteins.
  Evidence for the pathway: by sequence model
